MNXR171372: reaction in the MetaNetX namespace

Reaction: octadecanoyl-CoA (MNXM1104352) + L-lysyl-/S-(2E,6E,10E)-geranylgeranyl-L-cysteinyl-[protein] (MNXM1563343) = N(6)-octadecanoyl-L-lysyl-/S-(2E,6E,10E)-geranylgeranyl-L-cysteinyl-[protein] (MNXM1563342) + CoA (MNXM727276)
Not balanced or not checked.
Compounds:
- octadecanoyl-CoA (MNXM1104352; chebi:57394), C39H66N7O17P3S, charge -4, SMILES CCCCCCCCCCCCCCCCCC(=O)SCCNC(=O)CCNC(=O)[C@H](O)C(C)(C)COP(=O)([O-])OP(=O)([O-])OC[C@H]1O[C@@H](N2C=NC3=C2N=CN=C3N)[C@H](O)[C@@H]1OP(=O)([O-])[O-]
- L-lysyl-/S-(2E,6E,10E)-geranylgeranyl-L-cysteinyl-[protein] (MNXM1563343; rheaG:17936)
- N(6)-octadecanoyl-L-lysyl-/S-(2E,6E,10E)-geranylgeranyl-L-cysteinyl-[protein] (MNXM1563342; rheaG:17935)
- CoA (MNXM727276; chebi:57287), C21H32N7O16P3S, charge -4, SMILES CC(C)(COP(=O)([O-])OP(=O)([O-])OC[C@H]1O[C@@H](N2C=NC3=C2N=CN=C3N)[C@H](O)[C@@H]1OP(=O)([O-])[O-])[C@@H](O)C(=O)NCCC(=O)NCCS

The same reaction in each source database:
- Rhea 59764: L-lysyl-/S-(2E,6E,10E)-geranylgeranyl-L-cysteinyl-[protein] + octadecanoyl-CoA = N(6)-octadecanoyl-L-lysyl-/S-(2E,6E,10E)-geranylgeranyl-L-cysteinyl-[protein] + CoA + H(+)
